Glycine biosynthesis in Chlamydia felis (strain Fe/C-56) (Chlamydophila felis)

Class: Amino-acid biosynthesis

Sub-pathway: glycine from L-serine
Step 1 of 1: Serine hydroxymethyltransferase, gene glyA (CF0782), UniProt Q253I4, EC 2.1.2.1
  (6R)-5,10-methylene-5,6,7,8-tetrahydrofolate + glycine + H2O = (6S)-5,6,7,8-tetrahydrofolate + L-serine [RHEA:15481]
  Cofactors: pyridoxal 5'-phosphate
  Location: Cytoplasm
  Function: Catalyzes the reversible interconversion of serine and glycine with tetrahydrofolate (THF) serving as the one-carbon carrier. This reaction serves as the major source of one-carbon groups required for the biosynthesis of purines, thymidylate, methionine, and other important biomolecules. Also exhibits THF-independent aldolase activity toward beta-hydroxyamino acids, producing glycine and aldehydes, via a retro-aldol mechanism.
  Evidence for the pathway: by sequence model
